A compound

Properties
- Formula: C15H9ClO5
- Exact mass: 304.0139
- Mol weight: 304.68

Classification
- Lipids > PK  Polyketides > PK13 Aromatic polyketides > PK1304 Anthracenes and phenanthrenes
- Phytochemical compounds > Polyketides > Anthraquinones > Anthraquinone type

Name of this compound: 7-Chloroemodin
KEGG compound C10311

Cross-references
- CAS: 18521-72-7
- PubChem: 12497
- LIPIDMAPS: LMPK13040004
- KNApSAcK: C00002803
- NIKKAJI: J156.639C
